Organisms with evidence: Salmonella enterica subsp. enterica serovar Typhimurium
Source: MetaCyc

Reactions in order:
1. β-nicotinate D-ribonucleotide + 2-methyladenine => nicotinate + 2-methyladenine ribotide phosphate + H+ (EC 2.4.2.21)
   enzyme: nicotinate-nucleotide—2-methyladenine phosphoribosyltransferase [Salmonella enterica], encoded by cobT (STM2016)
2. adenosylcobinamide-GDP + 2-methyladenine ribotide phosphate => Coα-[α-(2-methyladenin-9-yl)]-Coβ-adenosylcobamide 5'-phosphate + GMP + H+ (EC 2.7.8.26)
   enzyme: adenosylcobinamide-GDP 2-methyladenine ribotide phosphate transferase [Salmonella enterica], encoded by cobS (STM2017); located in inner membrane (sensu Gram-negative Bacteria)
3. Coα-[α-(2-methyladenin-9-yl)]-Coβ-adenosylcobamide 5'-phosphate + H2O => Coα-[α-(2-methyladenin-7-yl)]-Coβ-adenosylcobamide + phosphate (EC 3.1.3.73)
   enzyme: Coα-[a-(2-methyladen-9-yl)]-Coβ-adenosylcobamide 5'-phosphate phosphatase [Salmonella enterica], encoded by cobC (STM0643)

Genes (3): cobT, cobS, cobC

Pathway name: 2-methyladeninyl adenosylcobamide biosynthesis from adenosylcobinamide-GDP

Identifier: PWY-7965
Synonyms: adenosyl-factor A biosynthesis from adenosylcobinamide-GDP; Coα-[a-(2-methyladenin-9-yl)]-Coβ-adenosylcobamide biosynthesis from adenosylcobinamide-GDP
Pathway class: Adenosylcobamide Biosynthesis
Linked pathways: adenosylcobinamide-GDP -> adenosylcobinamide-GDP biosynthesis from cobyrinate a,c-diamide
Expected taxonomic range: Bacteria
